Candidate Homo sapiens genes, from OCR of the figure and alias matching: BCR, BCL10, LYN, SYK, CYLD, TRAF2

Caption: a | B-cell receptor (BCR) signalling activates the inhibitor of nuclear factor-κB (NF-κB) kinase (IKK)–NF-κB signalling pathway through the CARMA1–BCL-10–MALT1 signalosome. Although the precise targets of CYLD in B cells remain unclear, CYLD negatively regulates the IKK complex and NF-κB. Based on recent work on a short isoform of CYLD (sCYLD), it is conceivable that CYLD might also have a positive signalling target, possibly one of the SRC kinases (LYN or SYK) as their T-cell homologue, LCK, is positively regulated by CYLD. b | sCYLD is encoded by a natural splicing variant of the CYLD gene that lacks exons 7 and 8. sCYLD does not contain the TRAF2- and IKKγ-binding domains that are required for negative regulation of NF-κB, but it retains the deubiquitylating enzyme (DUB) activity. One implication is that sCYLD is defective in binding to its negative targets (such as IKKγ) but remains effective towards its positive targets, which would explain the B-cell hyper-activation in mice expressing sCYLD. BCL-10, B-cell lymphoma 10; CARMA1, caspase recruitment domain (CARD) membrane-associated guanylate kinase 1; Cap-Gly, cytoskeleton-associated protein glycine-rich domain; MALT1, mucosa-associated lymphoid-tissue lymphoma-translocation gene 1.
Paper: Deubiquitylation and regulation of the immune response. Shao-Cong Sun. Nat Rev Immunol. ;8(7):501-511. PMC5763493, Figure 3
Pathway figure: Deubiquitylation and regulation of the immune response
